When Less is More: Novel Mechanisms of Iron Conservation
When Less is More: Novel Mechanisms of Iron Conservation. Marina Bayeva, et al. Trends Endocrinol Metab. ;24(11):569-577. PMC4720524, F1

(A) In mammalian cells, iron regulatory proteins 1 and 2 (IRP1/2) are activated in response to iron deficiency. Under iron-replete conditions, IRP1 contains an iron-sulfur cluster and functions as a cytosolic aconitase, and IRP2 is degraded by the proteosome. In low iron, IRP1 is activated by losing its iron-sulfur cluster and IRP2 protein is stabilized. IRP1/2 then bind to the iron response elements (IREs) in the 3’ and 5’ untranslated regions (UTR) of target mRNA. Binding to the 3’UTR stabilizes target mRNA of transferrin receptor (TfR1) responsible for iron uptake. Binding to the 5’UTR halts translation of the target mRNA, suppressing proteins involved in iron export (ferroportin, Fpn1) and storage (ferritin). Overall, IRP1/2 restore cellular iron balance by increasing iron import, mobilizing stored iron, and reducing iron export.(B) In iron-deficient yeast, Aft1/2 transcription factors translocate from cytosol into the nucleus and activate transcription of the iron regulon, which encodes genes required for iron uptake and release from intracellular stores, thus effectively increasing intracellular iron content.

Candidate Homo sapiens genes, from OCR of the figure and alias matching: TFRC, ACO1, IREB2
